Dual pathway for metabolic engineering of Escherichia coli to produce the highly valuable hydroxytyrosol
Dual pathway for metabolic engineering of Escherichia coli to produce the highly valuable hydroxytyrosol. Emmanouil Trantas, et al. PLoS One. 2019;14(11):e0212243. PMC6828502, F1

(A) Tyrosine is produced through an overproducing metabolically modified machinery of the primary metabolism (Juminaga et al. 2012) and serves as the main precursor channeled to (B) the newly introduced hydroxytyrosol (HT) pathway able to transform tyrosine into HT. Double-dashed lines depict E. coli’s outer membrane. Dotted arrows depict multiple reaction steps. Due to the dual specificity of the utilized aromatic acetaldehyde synthase (AAS) cloned from parsley, and to tyrosinase (TYR), cloned from Ralstonia solanacearum, a dual pathway is generated. The “monophenol route” (blue) pathway portrays the enzymatic route for HT biosynthesis deriving from the decarboxylation-deamination of tyrosine, while the “diphenol route” (red) pathway portrays the HT route deriving from the hydroxylation of tyrosine to L-3,4-dihydroxyphenylalanine (DOPA). Gene-respective enzyme abbreviations: AAS, aromatic acetaldehyde synthase. ALR, aldehyde reductase. AroA, 5-enolpyruvoylshikimate 3-phosphate synthase. AroB, dehydroquinate synthase. AroC, chorismate synthase. AroD, dehydroquinate dehydratase. AroE, shikimate dehydrogenase. AroG, 3-deoxy-D-arabino-heptulosonate synthase. AroL, shikimate kinase. DDC, DOPA decarboxylase. feaB, phenylacetaldehyde dehydrogenase, MAO, monoamine oxidase. PpsA, phosphoenolpyruvate synthase. TDC, tyrosine decarboxylase. TktA, transketolase A. TYR, tyrosinase. TyrA, chorismate mutase/prephenate dehydrogenase. TyrB, tyrosine aminotransferase. YdiB, quinate/shikimate dehydrogenase (see further details in ). Bold abbreviations denote the genes that were utilized in this study.

Possible Homo sapiens genes, matched automatically to the figure's text: FEA, HT, DDC
